# CDK14
Type: protein
Organism: Homo sapiens
Identifier: O94921
Protein name: Cyclin-dependent kinase 14

Targets:
- CDK14 up-regulates the activity of LRP6. PMID 24794231
- CDK14 is a component of CyclinY/CDK14 (complex). PMID 19524571
- CDK14 up-regulates LRP6 by phosphorylation at Ser1490. PMID 20059949
- CDK14 destabilizes CCNY by phosphorylation at Ser71, Ser73. PMID 24794231
- CDK14 down-regulates the activity of TAGLN2 by phosphorylation at Ser83, Ser163. PMID 21577206